Inorganic Ion Transport and Metabolism in Escherichia coli W
Subsystem of iEC1364_W, a genome-scale metabolic model of Escherichia coli W. It holds 111 reactions and 78 genes.
The model file names no subsystems; reactions are grouped by the subsystem or pathway that their identifiers have in BiGG, VMH, KEGG or MetaCyc, so a group may be only a fragment of its pathway.

reaction | equation | compartment | EC | gene rule | PMID
Silver transport out via proton antiport | Silver [cytosol] + H+ [extracellular space] -> Silver [extracellular space] + H+ [cytosol] | several | - | cusC [ECW_m0624] and cusF [ECW_m0625] and cusB [ECW_m0626] and cusA [ECW_m0627] | -
Aerobactin reductase | 2 Aerobactin + FADH2 -> 2 Aerobactin minus Fe3 + FAD + 2 Fe2+ + 2 H+ | cytosol | - | - | -
Aerobactin secretion (to periplasm) | Aerobactin minus Fe3 [cytosol] + H+ [periplasm] -> Aerobactin minus Fe3 [periplasm] + H+ [cytosol] | several | - | - | -
Iron (Fe+2) transport out via proton antiport (periplasm) | Fe2+ [cytosol] + H+ [periplasm] -> Fe2+ [periplasm] + H+ [cytosol] | several | - | fieF [ECW_m4266] | -
Iron (II) transport via ABC system (periplasm) | ATP [cytosol] + Fe2+ [periplasm] + H2O [cytosol] -> ADP [cytosol] + Fe2+ [cytosol] + H+ [cytosol] + Phosphate [cytosol] | several | - | feoB [ECW_m3666] | -
Iron (II) transport in via proton symport (periplasm) | Fe2+ [periplasm] + H+ [periplasm] -> Fe2+ [cytosol] + H+ [cytosol] | several | - | mntH [ECW_m2624] | -
Iron (+2) transport in via permease (no H+) | Fe2+ [periplasm] -> Fe2+ [cytosol] | several | - | zupT [ECW_m3305] | -
Ferroxidase | 4 Fe2+ + 4 H+ + O2 -> 4 Iron (Fe3+) + 2 H2O | periplasm | 1.16.3.1 | cueO [ECW_m0120] | -
Iron (III) transport via ABC system (periplasm to cytoplasm) | ATP [cytosol] + Iron (Fe3+) [periplasm] + H2O [cytosol] -> ADP [cytosol] + Iron (Fe3+) [cytosol] + H+ [cytosol] + Phosphate [cytosol] | several | 3.6.3.30 | - | -
Aerobactin reductase | 2 Aerobactin + Reduced FMN -> 2 Aerobactin minus Fe3 + 2 Fe2+ + FMN + 2 H+ | cytosol | - | - | -
Aerobactin reductase | 2 Aerobactin + Reduced riboflavin -> 2 Aerobactin minus Fe3 + 2 Fe2+ + 2 H+ + Riboflavin | cytosol | - | - | -
Aerobactin Fe-loading reaction (spontaneous) | Aerobactin minus Fe3 + Iron (Fe3+) -> Aerobactin | extracellular space | - | none (spontaneous) | -
Calcium / sodium antiporter (1:1) | Calcium [cytosol] + Sodium [periplasm] <-> Calcium [periplasm] + Sodium [cytosol] | several | - | yrbG [ECW_m3468] | -
Calcium (Ca+2) transport out via proton antiport (periplasm) | Calcium [cytosol] + H+ [periplasm] -> Calcium [periplasm] + H+ [cytosol] | several | - | chaA [ECW_m1308] | -
Chloride transport out via proton antiport (2:1) (periplasm) | 2 Chloride [periplasm] + H+ [cytosol] -> 2 Chloride [cytosol] + H+ [periplasm] | several | - | clcA [ECW_m0152] or clcB [ECW_m1757] | -
Coprogen(Fe(III)) reductase | 2 Coprogen + FADH2 -> 2 Coprogen unloaded (no Fe(III)) + FAD + 2 Fe2+ + 2 H+ | cytosol | - | - | -
Coprogen unloaded secretion | Coprogen unloaded (no Fe(III)) [cytosol] + H+ [periplasm] -> Coprogen unloaded (no Fe(III)) [periplasm] + H+ [cytosol] | several | - | - | -
Coprogen unloaded secretion (extracellular) | Coprogen unloaded (no Fe(III)) [periplasm] + H+ [periplasm] -> Coprogen unloaded (no Fe(III)) [extracellular space] + H+ [cytosol] | several | - | - | -
Coprogen Fe-loading reaction (spontaneaous) | Coprogen unloaded (no Fe(III)) + Iron (Fe3+) -> Coprogen | extracellular space | - | none (spontaneous) | -
Coprogen(Fe(III)) reductase | 2 Coprogen + Reduced FMN -> 2 Coprogen unloaded (no Fe(III)) + 2 Fe2+ + FMN + 2 H+ | cytosol | - | - | -
Coprogen(Fe(III)) reductase | 2 Coprogen + Reduced riboflavin -> 2 Coprogen unloaded (no Fe(III)) + 2 Fe2+ + 2 H+ + Riboflavin | cytosol | - | - | -
FMNH2-dependent monooxygenase | Reduced FMN + Isethionic acid + O2 -> FMN + Glycolaldehyde + H2O + H+ + Sulfite | cytosol | 1.14.14.5 | ssuD [ECW_m1045] | -
FMNH2-dependent monooxygenase (methanesulfonate) | Reduced FMN + Methanesulfonate + O2 -> Formaldehyde + FMN + H2O + H+ + Sulfite | cytosol | 1.14.14.34, 1.14.14.5 | ssuD [ECW_m1045] | -
FMNH2-dependent monooxygenase (ethanesulfonate) | Ethanesulfonate + Reduced FMN + O2 -> Acetaldehyde + FMN + H2O + H+ + Sulfite | cytosol | - | ssuD [ECW_m1045] | -
Ferrichrome transport via ABC system (periplasm) | ATP [cytosol] + Ferrichrome [periplasm] + H2O [cytosol] -> ADP [cytosol] + Ferrichrome [cytosol] + H+ [cytosol] + Phosphate [cytosol] | several | 3.6.3.34 | fhuB [ECW_m0150] and fhuC [ECW_m0148] and fhuD [ECW_m0149] | -
Ferrichrome reductase | FADH2 + 2 Ferrichrome -> FAD + 2 Fe2+ + 2 Ferrichrome minus Fe(III) + 2 H+ | cytosol | - | - | -
Ferrichrome (minus Fe) secretion (to periplasm) | Ferrichrome minus Fe(III) [cytosol] + H+ [periplasm] -> Ferrichrome minus Fe(III) [periplasm] + H+ [cytosol] | several | - | - | -
Ferrichrome (minus Fe) secretion (to extracellular) | Ferrichrome minus Fe(III) [periplasm] + H+ [periplasm] -> Ferrichrome minus Fe(III) [extracellular space] + H+ [cytosol] | several | - | - | -
Ferrichrome Fe(III)-loading reaction (spontaneous) | Iron (Fe3+) + Ferrichrome minus Fe(III) -> Ferrichrome | extracellular space | - | none (spontaneous) | -
Ferrichrome reductase | 2 Ferrichrome + Reduced FMN -> 2 Fe2+ + 2 Ferrichrome minus Fe(III) + FMN + 2 H+ | cytosol | - | - | -
Ferrichrome reductase | 2 Ferrichrome + Reduced riboflavin -> 2 Fe2+ + 2 Ferrichrome minus Fe(III) + 2 H+ + Riboflavin | cytosol | - | - | -
FMNH2-dependent monooxygenase (butanesulfonate) | Butanesulfonate + Reduced FMN + O2 -> Butanal + FMN + H2O + H+ + Sulfite | cytosol | 1.14.14.5 | ssuD [ECW_m1045] | -
FMNH2-dependent monooxygenase (sulfoacetate) | Reduced FMN + O2 + Sulfoacetate -> FMN + Glyoxylate + H2O + H+ + Sulfite | cytosol | - | ssuD [ECW_m1045] | -
Copper (Cu +1) ABC transporter (periplasm) | ATP [cytosol] + Cu+ [cytosol] + H2O [cytosol] -> ADP [cytosol] + Cu+ [periplasm] + H+ [cytosol] + Phosphate [cytosol] | several | 3.6.3.54 | copA [ECW_m0557] | -
Cuprous Oxidase (Cu+1) | 4 Cu+ + 4 H+ + O2 -> 4 Copper + 2 H2O | periplasm | 1.16.3 | cueO [ECW_m0120] | -
Copper transport in via permease (no H+) | Copper [periplasm] -> Copper [cytosol] | several | - | zupT [ECW_m3305] | -
Copper (Cu+2) ABC transporter (periplasm) | ATP [cytosol] + Copper [cytosol] + H2O [cytosol] -> ADP [cytosol] + Copper [periplasm] + H+ [cytosol] + Phosphate [cytosol] | several | 3.6.3.4 | zntA [ECW_m3730] | -
Ferric 2,3-dihydroxybenzoylserine transport via ABC system (periplasm) | ATP [cytosol] + Ferric 2,3-dihydroxybenzoylserine [periplasm] + H2O [cytosol] -> ADP [cytosol] + Ferric 2,3-dihydroxybenzoylserine [cytosol] + H+ [cytosol] + Phosphate [cytosol] | several | - | fepB [ECW_m0647] and fepC [ECW_m0643] and fepD [ECW_m0645] and fepG [ECW_m0644] | -
Release of Fe(III) from ferric 2,3-dihydroxybenzoylserine | Ferric 2,3-dihydroxybenzoylserine -> 2,3-dihydroxybenzoylserine + Iron (Fe3+) | cytosol | - | - | -
Fe-enterobactin transport via ABC system (periplasm) | ATP [cytosol] + Fe-enterobactin [periplasm] + H2O [cytosol] -> ADP [cytosol] + Fe-enterobactin [cytosol] + H+ [cytosol] + Phosphate [cytosol] | several | 3.6.3.34 | fepB [ECW_m0647] and fepC [ECW_m0643] and fepD [ECW_m0645] and fepG [ECW_m0644] | -
Enterochelin Esterase (Fe containing) | Fe-enterobactin + 3 H2O -> 3 2,3-dihydroxybenzoylserine + Iron (Fe3+) + 3 H+ | cytosol | - | fes [ECW_m0639] | -
Fe-enterobactin reduction (Fe(III)-unloading) | FADH2 + 2 Fe-enterobactin -> 2 Enterochelin + FAD + 2 Fe2+ + 2 H+ | cytosol | - | - | -
Enterochelin Esterase | Enterochelin + 3 H2O -> 3 2,3-dihydroxybenzoylserine + 3 H+ | cytosol | 3.1.1 | fes [ECW_m0639] | -
Fe-enterobactin reduction (Fe(III)-unloading) | 2 Fe-enterobactin + Reduced FMN -> 2 Enterochelin + 2 Fe2+ + FMN + 2 H+ | cytosol | - | - | -
Fe-enterobactin reduction (Fe(III)-unloading) | 2 Fe-enterobactin + Reduced riboflavin -> 2 Enterochelin + 2 Fe2+ + 2 H+ + Riboflavin | cytosol | - | - | -
Enterochelin transport (secretion periplasm) | Enterochelin [periplasm] + H+ [periplasm] -> Enterochelin [extracellular space] + H+ [cytosol] | several | - | tolC [ECW_m3301] | -
Enterobactin Fe(III) binding (spontaneous) | Enterochelin + Iron (Fe3+) -> Fe-enterobactin | extracellular space | - | none (spontaneous) | -
Ferric-dicitrate transport via ABC system (periplasm) | ATP [cytosol] + Fe(III)hydroxamate [periplasm] + H2O [cytosol] -> ADP [cytosol] + Fe(III)hydroxamate [cytosol] + H+ [cytosol] + Phosphate [cytosol] | several | - | fhuB [ECW_m0150] and fhuC [ECW_m0148] and fhuD [ECW_m0149] | -
Fe(III)hydroxamate reductase | FADH2 + 2 Fe(III)hydroxamate -> FAD + 2 Fe2+ + 2 Fe(III)hydoxamate, unloaded + 2 H+ | cytosol | - | - | -
Fe(III)hydroxamate unloaded secretion | Fe(III)hydoxamate, unloaded [cytosol] + H+ [periplasm] -> Fe(III)hydoxamate, unloaded [periplasm] + H+ [cytosol] | several | - | - | -
Fe(III)hydroxamate unloaded secretion (extracellular) | Fe(III)hydoxamate, unloaded [periplasm] + H+ [periplasm] -> Fe(III)hydoxamate, unloaded [extracellular space] + H+ [cytosol] | several | - | - | -
Fe(III) hydroxamate Fe-loading reaction (spontaneaous) | Iron (Fe3+) + Fe(III)hydoxamate, unloaded -> Fe(III)hydroxamate | extracellular space | - | none (spontaneous) | -
Fe(III)hydroxamate reductase | 2 Fe(III)hydroxamate + Reduced FMN -> 2 Fe2+ + 2 Fe(III)hydoxamate, unloaded + FMN + 2 H+ | cytosol | - | - | -
Fe(III)hydroxamate reductase | 2 Fe(III)hydroxamate + Reduced riboflavin -> 2 Fe2+ + 2 Fe(III)hydoxamate, unloaded + 2 H+ + Riboflavin | cytosol | - | - | -
Ferroxamine transport via ABC system (periplasm) | ATP [cytosol] + Generic ferrioxamine-Fe-III [periplasm] + H2O [cytosol] -> ADP [cytosol] + Generic ferrioxamine-Fe-III [cytosol] + H+ [cytosol] + Phosphate [cytosol] | several | - | fhuB [ECW_m0150] and fhuC [ECW_m0148] and fhuD [ECW_m0149] | -
Ferroxamine reductase | FADH2 + 2 Generic ferrioxamine-Fe-III -> FAD + 2 Fe2+ + 2 Ferroxamine minus Fe(3) + 2 H+ | cytosol | - | fhuF [ECW_m4727] | -
Ferroxamine (minus Fe3) secretion (to periplasm) | Ferroxamine minus Fe(3) [cytosol] + H+ [periplasm] -> Ferroxamine minus Fe(3) [periplasm] + H+ [cytosol] | several | - | - | -
Ferroxamine (minus Fe3) secretion (to extracellular) | Ferroxamine minus Fe(3) [periplasm] + H+ [periplasm] -> Ferroxamine minus Fe(3) [extracellular space] + H+ [cytosol] | several | - | - | -
Ferroxamine Fe3-loading reaction (spontaneous) | Iron (Fe3+) + Ferroxamine minus Fe(3) -> Generic ferrioxamine-Fe-III | extracellular space | - | none (spontaneous) | -
Ferroxamine reductase | 2 Generic ferrioxamine-Fe-III + Reduced FMN -> 2 Fe2+ + 2 Ferroxamine minus Fe(3) + FMN + 2 H+ | cytosol | - | fhuF [ECW_m4727] | -
Ferroxamine reductase | 2 Generic ferrioxamine-Fe-III + Reduced riboflavin -> 2 Fe2+ + 2 Ferroxamine minus Fe(3) + 2 H+ + Riboflavin | cytosol | - | fhuF [ECW_m4727] | -
Cyanide sulfurtransferase (periplasmic) | Hydrogen cyanide + Thiosulfate -> H+ + Sulfite + Thiocyanate | periplasm | 2.8.1.1 | pspE [ECW_m1404] | -
Hydrogen sulfide oxidation | Hydrogen sulfide + 2 O2 -> 2 H+ + Sulfate | cytosol | - | - | -
Mercury (Hg+2) ABC transporter (periplasm) | ATP [cytosol] + H2O [cytosol] + Mercury charged 2 [cytosol] -> ADP [cytosol] + H+ [cytosol] + Mercury charged 2 [periplasm] + Phosphate [cytosol] | several | - | zntA [ECW_m3730] | -
Mercury (Hg+2) transport out via proton antiport (periplasm) | H+ [periplasm] + Mercury charged 2 [cytosol] -> H+ [cytosol] + Mercury charged 2 [periplasm] | several | - | fieF [ECW_m4266] | -
Molybdate transport via ABC system (periplasm) | ATP [cytosol] + H2O [cytosol] + Molybdate [periplasm] -> ADP [cytosol] + H+ [cytosol] + Molybdate [cytosol] + Phosphate [cytosol] | several | 3.6.3.29 | (modA [ECW_m0818] and ybhA [ECW_m0821] and modC [ECW_m0820]) or (cysA [ECW_m2650] and cysU [ECW_m2652] and cysW [ECW_m2651] and sbp [ECW_m4269]) or (cysA [ECW_m2650] and cysP [ECW_m2653] and cysU [ECW_m2652] and cysW [ECW_m2651]) | -
Magnesium (Mg+2) transport in/out via proton antiport (periplasm) | 2 H+ [cytosol] + Magnesium [periplasm] <-> 2 H+ [periplasm] + Magnesium [cytosol] | several | - | - | -
Magnesium (+2) transport in via diffusion | Magnesium [periplasm] -> Magnesium [cytosol] | several | - | corA [ECW_m4117] | -
Magnesium (Mg+2) ABC transporter (ubtake, periplasm) | ATP [cytosol] + H2O [cytosol] + Magnesium [periplasm] -> ADP [cytosol] + H+ [cytosol] + Magnesium [cytosol] + Phosphate [cytosol] | several | 3.6.3.2 | mgtA [ECW_m4604] | -
Nitrious oxide transport (diffusion) | Nitrous oxide [periplasm] <-> Nitrous oxide [cytosol] | several | - | none (spontaneous) | -
Sodium proton antiporter (H:NA is 1.5) (periplasm) | 3 H+ [periplasm] + 2 Sodium [cytosol] -> 3 H+ [cytosol] + 2 Sodium [periplasm] | several | - | nhaB [ECW_m1271] | -
Sodium proton antiporter (H:NA is 2) (periplasm) | 2 H+ [periplasm] + Sodium [cytosol] -> 2 H+ [cytosol] + Sodium [periplasm] | several | - | nhaA [ECW_m0018] | -
Sodium transport out via proton antiport (cytoplasm to periplasm) | H+ [periplasm] + Sodium [cytosol] -> H+ [cytosol] + Sodium [periplasm] | several | - | cmr [ECW_m0900] or chaA [ECW_m1308] | -
Ammonia reversible transport (periplasm) | Ammonium [periplasm] <-> Ammonium [cytosol] | several | - | amtB [ECW_m0523] (can also be spontaneous) | -
O2 transport via diffusion (periplasm) | O2 [periplasm] <-> O2 [cytosol] | several | - | none (spontaneous) | -
Phosphate reversible transport via symport (periplasm) | H+ [periplasm] + Phosphate [periplasm] <-> H+ [cytosol] + Phosphate [cytosol] | several | - | pitB [ECW_m3261] or ptiA [ECW_m3752] | -
NO transport (diffusion) | Nitric oxide [periplasm] <-> Nitric oxide [cytosol] | several | - | none (spontaneous) | -
Phosphate transport via ABC system (uptake, periplasm) | ATP [cytosol] + H2O [cytosol] + Phosphate [periplasm] -> ADP [cytosol] + H+ [cytosol] + 2 Phosphate [cytosol] | several | 3.6.3.27 | pstA [ECW_m4025] and pstB [ECW_m4024] and pstC [ECW_m4026] and pstS [ECW_m4027] | -
Selenate transport via proton symport (periplasm) | 2 H+ [periplasm] + Selenate [periplasm] -> 2 H+ [cytosol] + Selenate [cytosol] | several | - | cysA [ECW_m2650] and cysP [ECW_m2653] and cysU [ECW_m2652] and cysW [ECW_m2651] | -
Selenate reductase | Menaquinol 8 + Selenate -> H2O + Menaquinone 8 + Selenite | cytosol | - | ynfE [ECW_m1752] and ynfF [ECW_m1753] and ynfG [ECW_m1754] and ynfH [ECW_m1755] | -
Selenate glutathione reductase | 4 Reduced glutathione + 2 H+ + Selenite -> Selenodiglutathione + Oxidized glutathione + 3 H2O | cytosol | - | - | -
Selenate glutathione reductase II | Selenodiglutathione + H+ + NADPH -> Glutathiolselenolate + Reduced glutathione + NADP+ | cytosol | - | - | -
Selenate glutathione reductase III | Glutathiolselenolate + NADPH -> Reduced glutathione + NADP+ + Selenide | cytosol | - | - | -
Arsenate reductase | Arsenate + 2 Reduced glutathione -> Arsenite + Oxidized glutathione + H2O | cytosol | 1.20.4.1 | arsC [ECW_m3763] and grxB [ECW_m1171] | -
Selenite transport via proton symport (periplasm) | H+ [periplasm] + Selenite [periplasm] -> H+ [cytosol] + Selenite [cytosol] | several | - | cysA [ECW_m2650] and cysP [ECW_m2653] and cysU [ECW_m2652] and cysW [ECW_m2651] | -
SO2 transport via diffusion (periplasm) | Sulfur dioxide [periplasm] <-> Sulfur dioxide [cytosol] | several | - | none (spontaneous) | -
Sulfate transport in via proton symport (periplasm to cytoplasm) | H+ [periplasm] + Sulfate [periplasm] -> H+ [cytosol] + Sulfate [cytosol] | several | - | ychM [ECW_m1292] | -
Thiosulfate transport via ABC system (periplasm) | ATP [cytosol] + H2O [cytosol] + Thiosulfate [periplasm] -> ADP [cytosol] + H+ [cytosol] + Phosphate [cytosol] + Thiosulfate [cytosol] | several | 3.6.3.25 | (cysA [ECW_m2650] and cysP [ECW_m2653] and cysU [ECW_m2652] and cysW [ECW_m2651]) or (cysA [ECW_m2650] and cysU [ECW_m2652] and cysW [ECW_m2651] and sbp [ECW_m4269]) | -
Sulfate transport via ABC system (periplasm) | ATP [cytosol] + H2O [cytosol] + Sulfate [periplasm] -> ADP [cytosol] + H+ [cytosol] + Phosphate [cytosol] + Sulfate [cytosol] | several | 3.6.3.25 | (cysA [ECW_m2650] and cysP [ECW_m2653] and cysU [ECW_m2652] and cysW [ECW_m2651]) or (modA [ECW_m0818] and ybhA [ECW_m0821] and modC [ECW_m0820]) or (cysA [ECW_m2650] and cysU [ECW_m2652] and cysW [ECW_m2651] and sbp [ECW_m4269]) | -
Tungstate transport via ABC system (periplasm) | ATP [cytosol] + H2O [cytosol] + Tungstate [periplasm] -> ADP [cytosol] + H+ [cytosol] + Phosphate [cytosol] + Tungstate [cytosol] | several | 3.6.3.55 | modA [ECW_m0818] and ybhA [ECW_m0821] and modC [ECW_m0820] | -
Cadmium (Cd+2) ABC transporter (periplasm) | ATP [cytosol] + Cadmium [cytosol] + H2O [cytosol] -> ADP [cytosol] + Cadmium [periplasm] + H+ [cytosol] + Phosphate [cytosol] | several | 3.6.3.46, 3.6.3.3 | zntA [ECW_m3730] | -
Cadmium (+2) transport in via permease (no H+) | Cadmium [periplasm] -> Cadmium [cytosol] | several | - | zupT [ECW_m3305] | -
Cadmium (Cd+2) transport out via proton antiport (periplasm) | Cadmium [cytosol] + H+ [periplasm] -> Cadmium [periplasm] + H+ [cytosol] | several | - | fieF [ECW_m4266] or zitB [ECW_m0807] | -
Cobalt (Co+2) ABC transporter (periplasm) | ATP [cytosol] + Co2+ [cytosol] + H2O [cytosol] -> ADP [cytosol] + Co2+ [periplasm] + H+ [cytosol] + Phosphate [cytosol] | several | - | zntA [ECW_m3730] | -
Cobalt transport in via permease (no H+) | Co2+ [periplasm] -> Co2+ [cytosol] | several | - | zupT [ECW_m3305] or corA [ECW_m4117] | -
Cobalt (Co+2) transport out via proton antiport (periplasm) | Co2+ [cytosol] + H+ [periplasm] -> Co2+ [periplasm] + H+ [cytosol] | several | - | zitB [ECW_m0807] or fieF [ECW_m4266] | -
Potassium ABC transporter (periplasm) | ATP [cytosol] + H2O [cytosol] + Potassium [periplasm] -> ADP [cytosol] + H+ [cytosol] + Potassium [cytosol] + Phosphate [cytosol] | several | 3.6.3.10, 3.6.3.12 | (kdpA [ECW_m0749] and kdpB [ECW_m0748] and kdpC [ECW_m0747]) or (kdpA [ECW_m0749] and kdpB [ECW_m0748] and kdpC [ECW_m0747] and kdpF [ECW_m0750]) | -
Potassium transport out via proton antiport (periplasm) | H+ [periplasm] + Potassium [cytosol] -> H+ [cytosol] + Potassium [periplasm] | several | - | chaA [ECW_m1308] or cmr [ECW_m0900] or kefB [ECW_m3606] or kefC [ECW_m0047] | -
Potassium transport in via proton symport (periplasm) | H+ [periplasm] + Potassium [periplasm] -> H+ [cytosol] + Potassium [cytosol] | several | - | (sapD [ECW_m1387] and trkA [ECW_m3557] and trkH [ECW_m4149]) or kch [ECW_m1342] or (sapD [ECW_m1387] and trkA [ECW_m3557] and Deleted [deleted]) or kup [ECW_m4050] | -
Manganese (Mn+2) transport out via proton antiport (periplasm) | H+ [periplasm] + Manganese [cytosol] -> H+ [cytosol] + Manganese [periplasm] | several | - | fieF [ECW_m4266] or zitB [ECW_m0807] | -
Manganese transport in via permease (no H+) | Manganese [periplasm] -> Manganese [cytosol] | several | - | zupT [ECW_m3305] | -
Nickle (Ni+2) ABC transporter (periplasm) | ATP [cytosol] + H2O [cytosol] + Nickel [cytosol] -> ADP [cytosol] + H+ [cytosol] + Nickel [periplasm] + Phosphate [cytosol] | several | 3.6.3.24 | zntA [ECW_m3730] | -
Nickel (+2) transport in via permease (no H+) | Nickel [periplasm] -> Nickel [cytosol] | several | - | corA [ECW_m4117] | -
Nickle (Ni+2) transport out via proton antiport (periplasm) | H+ [periplasm] + Nickel [cytosol] -> H+ [cytosol] + Nickel [periplasm] | several | - | fieF [ECW_m4266] or zitB [ECW_m0807] | -
Nickel transport via ABC system (uptake, periplasm) | ATP [cytosol] + H2O [cytosol] + Nickel [periplasm] -> ADP [cytosol] + H+ [cytosol] + Nickel [cytosol] + Phosphate [cytosol] | several | 3.6.3.24 | (nikA [ECW_m3738] and nikB [ECW_m3739] and nikC [ECW_m3740] and nikD [ECW_m3741] and nikE [ECW_m3742]) or mgtA [ECW_m4604] | -
Nitrite transport in via proton symport, reversible (periplasm) | H+ [periplasm] + Nitrite [periplasm] <-> H+ [cytosol] + Nitrite [cytosol] | several | - | nirC [ECW_m3623] or narK [ECW_m1316] | -
Nitrate transport in via nitrite antiport (periplasm) | Nitrite [cytosol] + Nitrate [periplasm] -> Nitrite [periplasm] + Nitrate [cytosol] | several | - | narK [ECW_m1316] or narU [ECW_m1597] | -
Zinc (Zn+2) ABC transporter, efflux (periplasm) | ATP [cytosol] + H2O [cytosol] + Zinc [cytosol] -> ADP [cytosol] + H+ [cytosol] + Phosphate [cytosol] + Zinc [periplasm] | several | 3.6.3.5 | zntA [ECW_m3730] | -
Zinc transport in via permease (no H+) | Zinc [periplasm] -> Zinc [cytosol] | several | - | zupT [ECW_m3305] | -
Zinc (Zn+2) transport out via proton antiport (periplasm) | H+ [periplasm] + Zinc [cytosol] -> H+ [cytosol] + Zinc [periplasm] | several | - | fieF [ECW_m4266] or zitB [ECW_m0807] | -
Zinc (Zn+2) transport via ABC system (periplasm) | ATP [cytosol] + H2O [cytosol] + Zinc [periplasm] -> ADP [cytosol] + H+ [cytosol] + Phosphate [cytosol] + Zinc [cytosol] | several | 3.6.3.5 | znuA [ECW_m2032] and znuB [ECW_m2034] and znuC [ECW_m2033] | -

Genes: cusC, cusF, cusB, cusA, arsC, grxB, yrbG, zntA, fieF, zitB, zupT, chaA, corA, clcA, clcB, fes, ssuD, cueO, fhuB, fhuC, fhuD, feoB, copA, mntH, fepB, fepC, fepD, fepG, tolC, fhuF, pspE, kdpA, kdpB, kdpC, kdpF, sapD, trkA, trkH, kch, Deleted, kup, cmr, kefB, kefC, modA, ybhA, modC, cysA, cysU, cysW, sbp, cysP, mgtA, nhaB, nhaA, nikA, nikB, nikC, nikD, nikE, amtB, nirC, narK, narU, pitB, ptiA, pstA, pstB, pstC, pstS, ynfE, ynfF, ynfG, ynfH, ychM, znuA, znuB, znuC